# uncharacterized protein
KEGG ortholog K06934

Functional classification
* KEGG Orthology (KO) > Not Included in Pathway or Brite > Poorly characterized > Function unknown

Cross-references
* COG: COG1661
